Automatic matches of the figure's words to Homo sapiens gene names (unchecked): KEAP1, CUL3, GSTA4, NQO1, GCLM, MAF

Caption: Proposed underlying mechanism for the effect of SCE on drug metabolizing enzymes and drug transporters via Nrf2-mediated signaling pathway. Taken together, our findings have shown that pretreatment of human hepatocellular liver carcinoma cell line cells with SCE increased Nrf2 stability and half-life, mainly via downregulation of Keap1 and inhibition of Nrf2 degradation.Abbreviations: SCE, Schisandra chinensis extract; Nrf2, nuclear factor (erythroid-derived 2)-like 2; Keap1, Kelch-like ECH-associated protein 1; ARE, antioxidant response element; NQO1, NAD(P)H:quinone oxidoreductase 1; HO-1, heme oxygenase-1; GSTA4, glutathione S-transferase A4; GCLM, glutamate–cysteine ligase, modifier subunit; GSTs, glutathione S-transferases; P-gp, P-glycoprotein; MRPs, multidrug resistance-associated proteins; OATP, organic anion transporting polypeptide.
Paper: Schisandra chinensis regulates drug metabolizing enzymes and drug transporters via activation of Nrf2-mediated signaling pathway. Jin-Lian He, et al. Drug Des Devel Ther. 2015;9:127-146. PMC4277124, F12
Pathway figure: Proposed underlying mechanism for the effect of SCE on drug metabolizing enzymes and drug transporters via Nrf2-mediated signaling pathway
